Pard3 (par-3 family cell polarity regulator)
Mus musculus, PhosphoSitePlus regulatory sites

Protein type: Adaptor/scaffold; Motility/polarity/chemotaxis
UniProt: Q99NH2

Modified sites with a known effect (1):
- S885 phosphorylation: LGLKKSSsLESLQTA | function: protein degradation | PMID 29464029
